The Cytolethal Distending Toxin (CDT) Family (TC 1.C.98)
========================================================

Transporter Classification Database family. Class 1: Channels/Pores; subclass 1.C: Pore-Forming Toxins (Proteins and Peptides). 3 transport systems.

1.C.98.1.1  The heterotrimeric CDT, CdtA/B/C toxin complex. CdtA and CdtC may form a heterodimeric complex required for CdtB delivery. Localized to the cell outer membrane. Contains a ricin B-type lectin domain (Smith and Bayles 2006). All three have an N-terminal TMS, and possibly a second one near their C-termini.
  Example: Trimeric CdtA/B/C of E. coli CdtA(Q46668) CdtB(Q46669) CdtC(Q46670) [Gram-negative Bacteria]
  Substrates: molecule
  Proteins: cdtA (Q46668) - Cytolethal distending toxin subunit A - Escherichia coli - 1 TMS - Cell outer membrane / Lipid-anchor; cdtB (Q46669) - Cytolethal distending toxin subunit B - Escherichia coli - Secreted; cdtC (Q46670) - Cytolethal distending toxin subunit C - Escherichia coli - Cell outer membrane / Lipid-anchor
  Structures: 2F1N
  PMIDs: 8112838, 11292766, 10972814, 15056215, 16809347
  Pfam: PF03498, PF03372

1.C.98.1.2  Cytolethal distending pore-forming toxin B (CdtB) of 317 aas and 2 TMSs of Drosophila primaeva (Magyar et al. 2025).
  Example: CdtB of Drosophila primaeva
  Substrates: molecule
  Protein: QDF82163.1 - cytolethal distending toxin B - Drosophila primaeva - 2 TMS

1.C.98.1.3  Helicobacter pullorum cytolethal distending toxin, CdtB, of 274 aas, targets vinculin and cortactin and triggers formation of lamellipodia in intestinal epithelial cells (Varon et al. 2014). CdtB also induced an atypical delocalization of vinculin from focal adhesions to the perinuclear region, formation of cortical actin-rich large lamellipodia with an upregulation of cortactin, and decreased cellular adherence. In conclusion, the CDT of H. pullorum is responsible for major cytopathogenic effects in vitro, confirming its role as a main virulence factor of this emerging human pathogen.
  Example: CdtB of Helicobacter pullorum
  Protein: AFV77998.1 - CtdB - Helicobacter pullorum